Possible Homo sapiens genes, matched automatically to the figure's text: NANOG, GDF3, FOS, ID1, NODAL, ZIC2, CD24, HAND1, PAX6, SNAI2, PKNOX2, TBX3, PAX3, ARID5B, HOXA1, CDX1, SALL1, TFAP2A, MEF2C, CASZ1, MEIS2, PRRX1, CD34, ACTC1, LUM, AFP, KDR, PDPN, OTX2, FGB, ECSCR, TFAP2C, PTN, PLN

Caption: Snapshot of scRNA-seq profiling on progenitor cells and hPSCs. Differentiation trajectories of six progenitor cells derived from Primed H9 show key signaling pathways and TFs involved in the differentiation. The balance of lineage specifiers decides the reset result of Primed H9. MAPK-ERK1/2 signaling pathway related genes are enriched in Naïve-like H9, which may contribute to the hematopoietic differentiation bias
Paper: Mapping human pluripotent stem cell differentiation pathways using high throughput single-cell RNA-sequencing. Xiaoping Han, et al. Genome Biol. 2018;19:47. PMC5887227, Fig. 9
Pathway figure: ScRNA-seq profiling on progenitor cells and hPSCs
